Reaction: H2 [side 1] + methylmenaquinone 7 [side 2] = methymenaquinol 7 [side 2]
Not balanced or not checked. Transport between compartments.
Compounds:
- H2 (MNXM1108018; chebi:18276), H2, charge 0, SMILES [H][H]
- methylmenaquinone 7 (MNXM1755; seedM:cpd17027)
- methymenaquinol 7 (MNXM1843; seedM:cpd17026)

The same reaction in each source database:
- ModelSEED: H2 [inside] + methylmenaquinone 7 [outside] = methymenaquinol 7 [outside]

Names: Hydrogenase (methylmenaquinone-7); HYD6i

Source identifiers: ModelSEED rxn13716
MetaNetX MNXR137666
